Pathway: IMP biosynthesis via de novo pathway
Organism: Francisella tularensis subsp. tularensis (strain FSC 198)

Class: Purine metabolism

Sub-pathway: N(2)-formyl-N(1)-(5-phospho-D-ribosyl)glycinamide from N(1)-(5-phospho-D-ribosyl)glycinamide (formate route)
Step 1 of 1: Formate-dependent phosphoribosylglycinamide formyltransferase, gene purT (FTF1767c), UniProt Q14FN7, EC 6.3.1.21
  N(1)-(5-phospho-beta-D-ribosyl)glycinamide + formate + ATP => N(2)-formyl-N(1)-(5-phospho-beta-D-ribosyl)glycinamide + ADP + phosphate + H(+) [RHEA:24829]
  Function: Involved in the de novo purine biosynthesis. Catalyzes the transfer of formate to 5-phospho-ribosyl-glycinamide (GAR), producing 5-phospho-ribosyl-N-formylglycinamide (FGAR). Formate is provided by PurU via hydrolysis of 10-formyl-tetrahydrofolate.
  Evidence for the pathway: by sequence model
